Organism: Homo sapiens
Source: DisGeNet, disease

Members (3):
CYP17A1, CYP19A1, PRL

Category: Hypopituitarism